EC 1.20.4.3: mycoredoxin

Class: Oxidoreductases (EC 1.-.-.-) > Acting on phosphorus or arsenic in donors (EC 1.20.-.-) > With disulfide as acceptor (EC 1.20.4.-)
Reaction catalysed:
- [mycoredoxin]-L-cysteine + arseno-mycothiol + H(+) = [mycoredoxin]-S-mycothiol-L-cysteine + arsenite
Rhea reactions: [mycoredoxin]-L-cysteine + arseno-mycothiol + H(+) = [mycoredoxin]-S-mycothiol-L-cysteine + arsenite (RHEA:54036)
Comments:
- Reduction of arsenate is part of a defense mechanism of the cell against toxic arsenate.
- The substrate arseno-mycothiol is formed by EC 2.8.4.2.
- A second mycothiol recycles mycoredoxin and forms mycothione.

Swiss-Prot proteins (2 in 2 organisms):
- Corynebacterium glutamicum (strain ATCC 13032 / DSM 20300 / JCM 1318 / BCRC 11384 / CCUG 27702 / LMG 3730 / NBRC 12168 / NCIMB 10025 / NRRL B-2784 / 534): mrx1 (P0DKS9)
- Corynebacterium glutamicum (strain ATCC 13032 / K051): mrx1 (P0DKT0)
